AAAS (achalasia, adrenocortical insufficiency, alacrimia)
Signalling relations curated in SPIKE. Organism: Homo sapiens.

- Member of: Nuclear Pore Complex (NPC) (complex)